Ortholog: TBC1 domain family member 5
KEGG ortholog K18469
Symbol: TBC1D5

Functional classification:
KEGG Orthology (KO) > Brite Hierarchies > Protein families: genetic information processing > Membrane trafficking
Membrane trafficking > Endosome - Lysosome transport > Rab GTPases and associated proteins > Rab associated proteins

Genes in model organisms:
Homo sapiens (human): TBC1D5
Mus musculus (house mouse): Tbc1d5
Drosophila melanogaster (fruit fly): TBC1D5
Caenorhabditis elegans (nematode): rbg-3
Saccharomyces cerevisiae (budding yeast): GYP6
Arabidopsis thaliana (thale cress): AT2G19240, AT4G29950, AT5G57210
Rattus norvegicus (rat): Tbc1d5
Danio rerio (zebrafish): tbc1d5
Oryza sativa japonica (Japanese rice): 4341748, 4346046

Cross-references:
GO: 0005096 0017137

References:
Seaman MN et al. Membrane recruitment of the cargo-selective retromer subcomplex is catalysed by the small GTPase Rab7 and inhibited by the Rab-GAP TBC1D5. J Cell Sci 122:2371-82 (2009) PMID:19531583
